D-Ribulose 1,5-bisphosphate (cpd00871) in ModelSEED biochemistry

formula C5H8O11P2, charge -4, mass 308.0; SMILES O=C(COP(=O)([O-])[O-])[C@H](O)[C@H](O)COP(=O)([O-])[O-]; InChIKey YAHZABJORDUQGO-NQXXGFSBSA-J

Synonyms: 1,5-di-O-phosphonato-D-erythro-pent-2-ulose; 1,5-di-O-phosphonato-D-ribulose; D-erythro-pentulose 1,5-bis(phosphate); D-ribulose 1,5-bis(phosphate); D-ribulose 1,5-bisphosphate tetraanion; D-ribulose-1,5-P2; D-ribulose-1,5-bisphosphate; ribulose 1,5-bisphosphate

KEGG C01182; MetaCyc D-RIBULOSE-15-P2; ChEBI 57870; BiGG rb15bp

Formed in:
- ATP + D-Ribulose5-phosphate <=> ADP + H+ + D-Ribulose 1,5-bisphosphate (rxn01111, EC 2.7.1.19)
- Ribose 1,5-bisphosphate <=> D-Ribulose 1,5-bisphosphate (rxn10594, EC 5.3.1.29)
- D-Ribulose 1,5-bisphosphate [inside] <=> D-Ribulose 1,5-bisphosphate [outside] (rxn31561)
- ATP + L-ribulose-5-phosphate <=> ADP + H+ + D-Ribulose 1,5-bisphosphate (rxn33877, EC 2.7.1.19)
Consumed in:
- H2O + CO2 + D-Ribulose 1,5-bisphosphate <=> 2 H+ + 2 3-Phosphoglycerate (rxn00018, EC 4.1.1.39)
- O2 + D-Ribulose 1,5-bisphosphate => 2 H+ + 3-Phosphoglycerate + 2-Phosphoglycolate (rxn02251, EC 4.1.1.-, 4.1.1.39)
- CO2 + D-Ribulose 1,5-bisphosphate => 2 3-Phosphoglycerate (rxn30767, EC 4.1.1.39)